3,3',5'-triiodothyronamine (cpd23705) in ModelSEED biochemistry

formula C14H13I3NO2, charge 1, mass 607.0; SMILES [NH3+]CCc1ccc(Oc2cc(I)c(O)c(I)c2)c(I)c1; InChIKey UUAAZUKOEVNCRA-UHFFFAOYSA-O

Synonyms: 4-[4-(2-aminoethyl)-2-iodo-phenoxy]-2,6-diiodo-phenol; rT3AM

MetaCyc CPD-13022

Formed in:
- 3,3',5,5'-tetraiodothyronamine + Donor-H2 <=> H+ + I- + Acceptor + 3,3',5'-triiodothyronamine (rxn22345)
Consumed in:
- 3,3',5'-triiodothyronamine + Donor-H2 <=> H+ + I- + Acceptor + 3,3'-T2AM (rxn22349)
- 3,3',5'-triiodothyronamine + Donor-H2 <=> H+ + I- + Acceptor + 3',5'-T2AM (rxn22360)